Pathway figure: Postconditioning against ischaemia-reperfusion injury: ready for wide application in patients?
Paper: PMC2921672
